Tocochromanol biosynthetic pathways in plants
Vitamin E Biosynthesis and Its Regulation in Plants. Laurent Mène-Saffrané. Antioxidants (Basel). 2018 Jan;7(1):2. PMC5789312, Figure 1

Tocochromanol biosynthetic pathways in plants. Tocochromanol and prenyl benzoquinol chemical structures and biosynthetic enzymes (highlighted in orange). Tocochromanol and prenyl benzoquinol names are color-coded to distinguish each tocochromanol pathway: red for the tocopherol pathway, blue for the tocotrienol pathway, green for the tocomonoenol pathway, and orange for the PC-8 and methyl PC-8 pathway. The α-, β-, γ-, and δ-forms of tocopherols, tocotrienols, and tocomonoenols have been identified in plants. For solanesyl-derived tocochromanols, only PC-8 has been identified in wild-type plants, and only methyl PC-8 has been identified in transgenic Arabidopsis overexpressing the γ-TMT/VTE4 gene. Abbreviations: HGA, homogentisate; HGGT, homogentisate geranylgeranyltransferase; HPT, homogentisate phytyltransferase; HST, homogentisate solanesyltransferase; GGPP, geranylgeranyl pyrophosphate; γ-TMT, γ-tocopherol methyltransferase; MT, methyltransferase; PC-8, plastochromanol-8; PPi, pyrophosphate; PPP, phytyl pyrophosphate; PQ-9, plastoquinol-9; SAM, S-adenosyl-l-methionine; SAH, S-adenosyl-l-homocysteine; SPP, solanesyl pyrophosphate; TC, tocopherol cyclase; THGGPP, tetrahydrogeranylgeranyl pyrophosphate. Prenyl benzoquinol acronyms are detailed in the main text.

Text mining of the figure suggests these Homo sapiens genes: FGF4, ACSM3, HM13, PCSK7, TPSG1
